MNXR198358: 7,8-dihydroneopterin-3'-phosphate glycolaldehyde-phosphate-lyase [6-(hydroxymethyl)-7,8-dihydropterin-forming]

Reaction: 7,8-dihydroneopterin 3'-phosphate = glycolaldehyde phosphate + 6-hydroxymethyl-7,8-dihydropterin
Mass and charge balanced.
EC numbers: 4.1.2.59 (dihydroneopterin phosphate aldolase)

The same reaction in each source database:
- KEGG R11718 (7,8-dihydroneopterin-3'-phosphate glycolaldehyde-phosphate-lyase [6-(hydroxymethyl)-7,8-dihydropterin-forming]): Dihydroneopterin phosphate <=> 6-(Hydroxymethyl)-7,8-dihydropterin + Glycolaldehyde phosphate
- MetaCyc RXN-18378: 7,8-dihydroneopterin 3'-phosphate => 6-(hydroxymethyl)-7,8-dihydropterin + glycolaldehyde phosphate
- Rhea 51016: 7,8-dihydroneopterin 3'-phosphate = glycolaldehyde phosphate + 6-hydroxymethyl-7,8-dihydropterin
